TRNA-queuosine biosynthesis in Synechococcus sp. (strain CC9605)

Class: tRNA modification

Member: S-adenosylmethionine:tRNA ribosyltransferase-isomerase, gene queA (Syncc9605_2008), UniProt Q3AI33, EC 2.4.99.17
  7-aminomethyl-7-carbaguanosine(34) in tRNA + S-adenosyl-L-methionine = epoxyqueuosine(34) in tRNA + adenine + L-methionine + 2 H(+) [RHEA:32155]
  Location: Cytoplasm
  Function: Transfers and isomerizes the ribose moiety from AdoMet to the 7-aminomethyl group of 7-deazaguanine (preQ1-tRNA) to give epoxyqueuosine (oQ-tRNA).
  Evidence for the pathway: by sequence model
Member: NADPH-dependent 7-cyano-7-deazaguanine reductase, gene queF (Syncc9605_2205), UniProt Q3AHI8, EC 1.7.1.13
  7-aminomethyl-7-carbaguanine + 2 NADP(+) = 7-cyano-7-carbaguanine + 2 NADPH + 3 H(+) [RHEA:13409]
  Location: Cytoplasm
  Evidence for the pathway: by sequence model
Member: Epoxyqueuosine reductase, gene queG (Syncc9605_0007), UniProt Q3ANP3, EC 1.17.99.6
  epoxyqueuosine(34) in tRNA + AH2 = queuosine(34) in tRNA + A + H2O [RHEA:32159]
  Cofactors: cob(II)alamin, [4Fe-4S] cluster
  Location: Cytoplasm
  Function: Catalyzes the conversion of epoxyqueuosine (oQ) to queuosine (Q), which is a hypermodified base found in the wobble positions of tRNA(Asp), tRNA(Asn), tRNA(His) and tRNA(Tyr).
  Evidence for the pathway: by sequence model
Member: Queuine tRNA-ribosyltransferase, gene tgt (Syncc9605_0238), UniProt Q3AN18, EC 2.4.2.29
  7-aminomethyl-7-carbaguanine + guanosine(34) in tRNA = 7-aminomethyl-7-carbaguanosine(34) in tRNA + guanine [RHEA:24104]
  Cofactors: Zn(2+)
  Function: Catalyzes the base-exchange of a guanine (G) residue with the queuine precursor 7-aminomethyl-7-deazaguanine (PreQ1) at position 34 (anticodon wobble position) in tRNAs with GU(N) anticodons (tRNA-Asp, -Asn, -His and -Tyr). Catalysis occurs through a double-displacement mechanism. The nucleophile active site attacks the C1' of nucleotide 34 to detach the guanine base from the RNA, forming a covalent enzyme-RNA intermediate. The proton acceptor active site deprotonates the incoming PreQ1, allowing a nucleophilic attack on the C1' of the ribose to form the product. After dissociation, two additional enzymatic reactions on the tRNA convert PreQ1 to queuine (Q), resulting in the hypermodified nucleoside queuosine (7-(((4,5-cis-dihydroxy-2-cyclopenten-1-yl)amino)methyl)-7-deazaguanosine).
  Evidence for the pathway: by sequence model
